Allethrins (part 3 of 4)
Rattus norvegicus, Comparative Toxicogenomics Database, MeSH D000487

- [cypermethrin co-treated with decamethrin co-treated with fenvalerate co-treated with cyhalothrin co-treated with Allethrins] affects the expression of NQO1 mRNA (PMID 34896426)
- [cypermethrin co-treated with decamethrin co-treated with fenvalerate co-treated with cyhalothrin co-treated with Allethrins] results in decreased expression of NQO1 mRNA (PMID 33396045)
- [fenvalerate co-treated with Allethrins co-treated with cypermethrin co-treated with decamethrin co-treated with cyhalothrin] results in decreased expression of NQO1 mRNA (PMID 36053783)
- [Allethrins co-treated with cyhalothrin co-treated with cypermethrin co-treated with decamethrin co-treated with fenvalerate] results in decreased expression of NR0B1 mRNA (PMID 33051911)
- [cypermethrin co-treated with decamethrin co-treated with fenvalerate co-treated with cyhalothrin co-treated with Allethrins] results in decreased expression of NR0B1 mRNA (PMID 34896426)
- [cypermethrin co-treated with decamethrin co-treated with fenvalerate co-treated with cyhalothrin co-treated with Allethrins] results in increased expression of NR0B1 mRNA (PMID 33396045)
- Allethrins binds to and results in increased activity of NR1I2 protein (PMID 31538121)
- [cypermethrin co-treated with decamethrin co-treated with fenvalerate co-treated with cyhalothrin co-treated with Allethrins] results in decreased expression of NR3C2 protein (PMID 34896426)
- [cypermethrin co-treated with decamethrin co-treated with fenvalerate co-treated with cyhalothrin co-treated with Allethrins] affects the expression of NR5A1 mRNA (PMID 33396045)
- [cypermethrin co-treated with decamethrin co-treated with fenvalerate co-treated with cyhalothrin co-treated with Allethrins] results in decreased expression of NRXN2 protein (PMID 34896426)
- [cypermethrin co-treated with decamethrin co-treated with fenvalerate co-treated with cyhalothrin co-treated with Allethrins] results in increased expression of OAS3 protein (PMID 34896426)
- [cypermethrin co-treated with decamethrin co-treated with fenvalerate co-treated with cyhalothrin co-treated with Allethrins] results in decreased expression of ODF2 protein (PMID 34896426)
- [cypermethrin co-treated with decamethrin co-treated with fenvalerate co-treated with cyhalothrin co-treated with Allethrins] results in decreased expression of OR6A2 protein (PMID 34896426)
- [cypermethrin co-treated with decamethrin co-treated with fenvalerate co-treated with cyhalothrin co-treated with Allethrins] results in decreased expression of ORC4 protein (PMID 34896426)
- [Allethrins co-treated with cyhalothrin co-treated with cypermethrin co-treated with decamethrin co-treated with fenvalerate] results in decreased expression of OVOL1 mRNA (PMID 33051911)
- [cypermethrin co-treated with decamethrin co-treated with fenvalerate co-treated with cyhalothrin co-treated with Allethrins] affects the expression of OVOL1 mRNA (PMID 34896426)
- [cypermethrin co-treated with decamethrin co-treated with fenvalerate co-treated with cyhalothrin co-treated with Allethrins] results in decreased expression of OVOL1 mRNA (PMID 33396045)
- [cypermethrin co-treated with decamethrin co-treated with fenvalerate co-treated with cyhalothrin co-treated with Allethrins] affects the expression of PACS1 protein (PMID 34896426)
- [cypermethrin co-treated with decamethrin co-treated with fenvalerate co-treated with cyhalothrin co-treated with Allethrins] results in decreased expression of PAF1 protein (PMID 34896426)
- [cypermethrin co-treated with decamethrin co-treated with fenvalerate co-treated with cyhalothrin co-treated with Allethrins] results in decreased expression of PALM protein (PMID 34896426)
- Allethrins results in decreased expression of and results in increased cleavage of PARP1 protein (PMID 25072698)
- [Allethrins co-treated with cyhalothrin co-treated with cypermethrin co-treated with decamethrin co-treated with fenvalerate] affects the expression of PCNA mRNA (PMID 33051911)
- [cypermethrin co-treated with decamethrin co-treated with fenvalerate co-treated with cyhalothrin co-treated with Allethrins] results in decreased expression of PCNA mRNA (PMID 33396045)
- [cypermethrin co-treated with decamethrin co-treated with fenvalerate co-treated with cyhalothrin co-treated with Allethrins] results in increased expression of PCNA mRNA (PMID 34896426)
- [fenvalerate co-treated with Allethrins co-treated with cypermethrin co-treated with decamethrin co-treated with cyhalothrin] results in decreased expression of PCNA mRNA (PMID 36053783)
- [Allethrins co-treated with cyhalothrin co-treated with cypermethrin co-treated with decamethrin co-treated with fenvalerate] results in decreased expression of PDE4B mRNA (PMID 33051911)
- [cypermethrin co-treated with decamethrin co-treated with fenvalerate co-treated with cyhalothrin co-treated with Allethrins] results in decreased expression of PDE4B mRNA (PMID 33396045)
- [cypermethrin co-treated with decamethrin co-treated with fenvalerate co-treated with cyhalothrin co-treated with Allethrins] results in decreased expression of PDS5A protein (PMID 34896426)
- [cypermethrin co-treated with decamethrin co-treated with fenvalerate co-treated with cyhalothrin co-treated with Allethrins] results in decreased expression of PELP1 protein (PMID 34896426)
- [cypermethrin co-treated with decamethrin co-treated with fenvalerate co-treated with cyhalothrin co-treated with Allethrins] affects the expression of PEX6 protein (PMID 34896426)
- [cypermethrin co-treated with decamethrin co-treated with fenvalerate co-treated with cyhalothrin co-treated with Allethrins] results in decreased expression of PGAP1 protein (PMID 34896426)
- [cypermethrin co-treated with decamethrin co-treated with fenvalerate co-treated with cyhalothrin co-treated with Allethrins] results in decreased expression of PHACTR1 protein (PMID 34896426)
- [cypermethrin co-treated with decamethrin co-treated with fenvalerate co-treated with cyhalothrin co-treated with Allethrins] results in decreased expression of PIK3CA protein (PMID 34896426)
- [cypermethrin co-treated with decamethrin co-treated with fenvalerate co-treated with cyhalothrin co-treated with Allethrins] results in decreased expression of PIK3CB protein (PMID 34896426)
- [cypermethrin co-treated with decamethrin co-treated with fenvalerate co-treated with cyhalothrin co-treated with Allethrins] results in decreased expression of PIP5K1A protein (PMID 34896426)
- [cypermethrin co-treated with decamethrin co-treated with fenvalerate co-treated with cyhalothrin co-treated with Allethrins] results in decreased expression of PLCB2 protein (PMID 34896426)
- [cypermethrin co-treated with decamethrin co-treated with fenvalerate co-treated with cyhalothrin co-treated with Allethrins] results in decreased expression of PLD1 protein (PMID 34896426)
- [cypermethrin co-treated with decamethrin co-treated with fenvalerate co-treated with cyhalothrin co-treated with Allethrins] results in decreased expression of PLK3 protein (PMID 34896426)
- [cypermethrin co-treated with decamethrin co-treated with fenvalerate co-treated with cyhalothrin co-treated with Allethrins] results in decreased expression of PLOD3 protein (PMID 34896426)
- [cypermethrin co-treated with decamethrin co-treated with fenvalerate co-treated with cyhalothrin co-treated with Allethrins] results in decreased expression of PNLIP protein (PMID 34896426)
- [cypermethrin co-treated with decamethrin co-treated with fenvalerate co-treated with cyhalothrin co-treated with Allethrins] results in decreased expression of PPFIA4 protein (PMID 34896426)
- [cypermethrin co-treated with decamethrin co-treated with fenvalerate co-treated with cyhalothrin co-treated with Allethrins] affects the expression of PPIG protein (PMID 34896426)
- [cypermethrin co-treated with decamethrin co-treated with fenvalerate co-treated with cyhalothrin co-treated with Allethrins] affects the expression of PRKAR1B protein (PMID 34896426)
- [cypermethrin co-treated with decamethrin co-treated with fenvalerate co-treated with cyhalothrin co-treated with Allethrins] affects the expression of PRL protein (PMID 34896426)
- [Allethrins co-treated with cyhalothrin co-treated with cypermethrin co-treated with decamethrin co-treated with fenvalerate] results in decreased expression of PRM1 mRNA (PMID 33051911)
- [cypermethrin co-treated with decamethrin co-treated with fenvalerate co-treated with cyhalothrin co-treated with Allethrins] affects the expression of PRM1 mRNA (PMID 33396045)
- [cypermethrin co-treated with decamethrin co-treated with fenvalerate co-treated with cyhalothrin co-treated with Allethrins] results in decreased expression of PRM1 mRNA (PMID 34896426)
- [cypermethrin co-treated with decamethrin co-treated with fenvalerate co-treated with cyhalothrin co-treated with Allethrins] affects the expression of PRM2 mRNA (PMID 34896426)
- [cypermethrin co-treated with decamethrin co-treated with fenvalerate co-treated with cyhalothrin co-treated with Allethrins] results in decreased expression of PRM2 mRNA (PMID 33396045)
- [cypermethrin co-treated with decamethrin co-treated with fenvalerate co-treated with cyhalothrin co-treated with Allethrins] results in decreased expression of PSMD2 protein (PMID 34896426)
- [cypermethrin co-treated with decamethrin co-treated with fenvalerate co-treated with cyhalothrin co-treated with Allethrins] results in decreased expression of PTDSS2 protein (PMID 34896426)
- [cypermethrin co-treated with decamethrin co-treated with fenvalerate co-treated with cyhalothrin co-treated with Allethrins] results in increased expression of PTGS1 protein (PMID 34896426)
- [cypermethrin co-treated with decamethrin co-treated with fenvalerate co-treated with cyhalothrin co-treated with Allethrins] results in decreased expression of PTPRS protein (PMID 34896426)
- [Allethrins co-treated with cyhalothrin co-treated with cypermethrin co-treated with decamethrin co-treated with fenvalerate] results in decreased expression of PYGO2 mRNA (PMID 33051911)
- [cypermethrin co-treated with decamethrin co-treated with fenvalerate co-treated with cyhalothrin co-treated with Allethrins] results in decreased expression of PYGO2 mRNA (PMID 33396045)
- [cypermethrin co-treated with decamethrin co-treated with fenvalerate co-treated with cyhalothrin co-treated with Allethrins] results in decreased expression of RAPGEF2 protein (PMID 34896426)
- [cypermethrin co-treated with decamethrin co-treated with fenvalerate co-treated with cyhalothrin co-treated with Allethrins] results in increased expression of RBCK1 protein (PMID 34896426)
- [cypermethrin co-treated with decamethrin co-treated with fenvalerate co-treated with cyhalothrin co-treated with Allethrins] results in decreased expression of RECQL protein (PMID 34896426)
- [cypermethrin co-treated with decamethrin co-treated with fenvalerate co-treated with cyhalothrin co-treated with Allethrins] results in decreased expression of REXO5 protein (PMID 34896426)
- [Allethrins co-treated with cyhalothrin co-treated with cypermethrin co-treated with decamethrin co-treated with fenvalerate] results in decreased expression of RHOX5 mRNA (PMID 33051911)
- [cypermethrin co-treated with decamethrin co-treated with fenvalerate co-treated with cyhalothrin co-treated with Allethrins] affects the expression of RHOX5 mRNA (PMID 34896426)
- [cypermethrin co-treated with decamethrin co-treated with fenvalerate co-treated with cyhalothrin co-treated with Allethrins] results in increased expression of RHOX5 mRNA (PMID 33396045)
- [cypermethrin co-treated with decamethrin co-treated with fenvalerate co-treated with cyhalothrin co-treated with Allethrins] results in decreased expression of RIMBP2 protein (PMID 34896426)
- [cypermethrin co-treated with decamethrin co-treated with fenvalerate co-treated with cyhalothrin co-treated with Allethrins] results in decreased expression of RIPOR2 protein (PMID 34896426)
- [cypermethrin co-treated with decamethrin co-treated with fenvalerate co-treated with cyhalothrin co-treated with Allethrins] results in decreased expression of RNF157 protein (PMID 34896426)
- [cypermethrin co-treated with decamethrin co-treated with fenvalerate co-treated with cyhalothrin co-treated with Allethrins] results in decreased expression of RNF2 protein (PMID 34896426)
- [cypermethrin co-treated with decamethrin co-treated with fenvalerate co-treated with cyhalothrin co-treated with Allethrins] results in decreased expression of RNF8 protein (PMID 34896426)
- [cypermethrin co-treated with decamethrin co-treated with fenvalerate co-treated with cyhalothrin co-treated with Allethrins] results in decreased expression of RTEL1 protein (PMID 34896426)
- [cypermethrin co-treated with decamethrin co-treated with fenvalerate co-treated with cyhalothrin co-treated with Allethrins] results in decreased expression of SART1 protein (PMID 34896426)
- [Allethrins co-treated with cyhalothrin co-treated with cypermethrin co-treated with decamethrin co-treated with fenvalerate] results in decreased expression of SCARB1 mRNA (PMID 33051911)
- [cypermethrin co-treated with decamethrin co-treated with fenvalerate co-treated with cyhalothrin co-treated with Allethrins] affects the expression of SCARB1 mRNA (PMID 34896426)
- [cypermethrin co-treated with decamethrin co-treated with fenvalerate co-treated with cyhalothrin co-treated with Allethrins] results in increased expression of SCARB1 mRNA (PMID 33396045)
- [fenvalerate co-treated with Allethrins co-treated with cypermethrin co-treated with decamethrin co-treated with cyhalothrin] results in increased expression of SCARB1 mRNA (PMID 36053783)
- [cypermethrin co-treated with decamethrin co-treated with fenvalerate co-treated with cyhalothrin co-treated with Allethrins] results in decreased expression of SCG2 protein (PMID 34896426)
- Allethrins affects the reaction [SCN10A protein results in increased transport of Sodium] (PMID 16051293)
- [cypermethrin co-treated with decamethrin co-treated with fenvalerate co-treated with cyhalothrin co-treated with Allethrins] results in decreased expression of SCN4B protein (PMID 34896426)
- [cypermethrin co-treated with decamethrin co-treated with fenvalerate co-treated with cyhalothrin co-treated with Allethrins] results in decreased expression of SCNN1A protein (PMID 34896426)
- [cypermethrin co-treated with decamethrin co-treated with fenvalerate co-treated with cyhalothrin co-treated with Allethrins] results in decreased expression of SEC16B protein (PMID 34896426)
- [cypermethrin co-treated with decamethrin co-treated with fenvalerate co-treated with cyhalothrin co-treated with Allethrins] results in decreased expression of SEMA6C protein (PMID 34896426)
- [cypermethrin co-treated with decamethrin co-treated with fenvalerate co-treated with cyhalothrin co-treated with Allethrins] results in decreased expression of SIDT2 protein (PMID 34896426)
- [Allethrins co-treated with cyhalothrin co-treated with cypermethrin co-treated with decamethrin co-treated with fenvalerate] results in decreased expression of SIRT1 mRNA (PMID 33051911)
- [cypermethrin co-treated with decamethrin co-treated with fenvalerate co-treated with cyhalothrin co-treated with Allethrins] affects the expression of SIRT1 mRNA (PMID 34896426)
- [cypermethrin co-treated with decamethrin co-treated with fenvalerate co-treated with cyhalothrin co-treated with Allethrins] results in increased expression of SIRT1 mRNA (PMID 33396045)
- [fenvalerate co-treated with Allethrins co-treated with cypermethrin co-treated with decamethrin co-treated with cyhalothrin] results in decreased expression of SIRT1 mRNA (PMID 36053783)
- [cypermethrin co-treated with decamethrin co-treated with fenvalerate co-treated with cyhalothrin co-treated with Allethrins] affects the expression of SLC12A1 protein (PMID 34896426)
- [cypermethrin co-treated with decamethrin co-treated with fenvalerate co-treated with cyhalothrin co-treated with Allethrins] results in decreased expression of SLC26A3 protein (PMID 34896426)
- [cypermethrin co-treated with decamethrin co-treated with fenvalerate co-treated with cyhalothrin co-treated with Allethrins] results in decreased expression of SLC38A5 protein (PMID 34896426)
- [cypermethrin co-treated with decamethrin co-treated with fenvalerate co-treated with cyhalothrin co-treated with Allethrins] results in decreased expression of SLC44A2 protein (PMID 34896426)
- [cypermethrin co-treated with decamethrin co-treated with fenvalerate co-treated with cyhalothrin co-treated with Allethrins] results in decreased expression of SLC4A4 protein (PMID 34896426)
- [cypermethrin co-treated with decamethrin co-treated with fenvalerate co-treated with cyhalothrin co-treated with Allethrins] results in decreased expression of SLC52A2 protein (PMID 34896426)
- [cypermethrin co-treated with decamethrin co-treated with fenvalerate co-treated with cyhalothrin co-treated with Allethrins] results in decreased expression of SLC9A4 protein (PMID 34896426)
- [cypermethrin co-treated with decamethrin co-treated with fenvalerate co-treated with cyhalothrin co-treated with Allethrins] results in decreased expression of SLFN13 protein (PMID 34896426)
- [cypermethrin co-treated with decamethrin co-treated with fenvalerate co-treated with cyhalothrin co-treated with Allethrins] results in decreased expression of SMARCAD1 protein (PMID 34896426)
- [cypermethrin co-treated with decamethrin co-treated with fenvalerate co-treated with cyhalothrin co-treated with Allethrins] results in decreased expression of SMC3 protein (PMID 34896426)
- [cypermethrin co-treated with decamethrin co-treated with fenvalerate co-treated with cyhalothrin co-treated with Allethrins] results in decreased expression of SNED1 protein (PMID 34896426)
- [cypermethrin co-treated with decamethrin co-treated with fenvalerate co-treated with cyhalothrin co-treated with Allethrins] results in decreased expression of SOBP protein (PMID 34896426)
- [Allethrins co-treated with cyhalothrin co-treated with cypermethrin co-treated with decamethrin co-treated with fenvalerate] results in increased expression of SOX9 mRNA (PMID 33051911)
- [cypermethrin co-treated with decamethrin co-treated with fenvalerate co-treated with cyhalothrin co-treated with Allethrins] affects the expression of SOX9 mRNA (PMID 33396045)
- [cypermethrin co-treated with decamethrin co-treated with fenvalerate co-treated with cyhalothrin co-treated with Allethrins] results in decreased expression of SOX9 mRNA (PMID 34896426)
- [fenvalerate co-treated with Allethrins co-treated with cypermethrin co-treated with decamethrin co-treated with cyhalothrin] results in decreased expression of SOX9 mRNA (PMID 36053783)
- [cypermethrin co-treated with decamethrin co-treated with fenvalerate co-treated with cyhalothrin co-treated with Allethrins] results in decreased expression of SPAG1 protein (PMID 34896426)
- [cypermethrin co-treated with decamethrin co-treated with fenvalerate co-treated with cyhalothrin co-treated with Allethrins] affects the expression of SREBF2 protein (PMID 34896426)
- [cypermethrin co-treated with decamethrin co-treated with fenvalerate co-treated with cyhalothrin co-treated with Allethrins] results in decreased expression of SSRP1 protein (PMID 34896426)
- [cypermethrin co-treated with decamethrin co-treated with fenvalerate co-treated with cyhalothrin co-treated with Allethrins] results in decreased expression of STAB2 protein (PMID 34896426)
- [Allethrins co-treated with cyhalothrin co-treated with cypermethrin co-treated with decamethrin co-treated with fenvalerate] affects the expression of STAR mRNA (PMID 33051911)
- [cypermethrin co-treated with decamethrin co-treated with fenvalerate co-treated with cyhalothrin co-treated with Allethrins] affects the expression of STAR mRNA (PMID 34896426)
- [cypermethrin co-treated with decamethrin co-treated with fenvalerate co-treated with cyhalothrin co-treated with Allethrins] results in increased expression of STAR mRNA (PMID 33396045)
- [fenvalerate co-treated with Allethrins co-treated with cypermethrin co-treated with decamethrin co-treated with cyhalothrin] results in increased expression of STAR mRNA (PMID 36053783)
- [cypermethrin co-treated with decamethrin co-treated with fenvalerate co-treated with cyhalothrin co-treated with Allethrins] results in decreased expression of STX12 protein (PMID 34896426)
- [cypermethrin co-treated with decamethrin co-treated with fenvalerate co-treated with cyhalothrin co-treated with Allethrins] results in decreased expression of SYNRG protein (PMID 34896426)
- [cypermethrin co-treated with decamethrin co-treated with fenvalerate co-treated with cyhalothrin co-treated with Allethrins] results in decreased expression of TAB2 protein (PMID 34896426)
- [cypermethrin co-treated with decamethrin co-treated with fenvalerate co-treated with cyhalothrin co-treated with Allethrins] results in decreased expression of TBC1D2 protein (PMID 34896426)
- [cypermethrin co-treated with decamethrin co-treated with fenvalerate co-treated with cyhalothrin co-treated with Allethrins] results in decreased expression of TBX5 protein (PMID 34896426)
- [Allethrins co-treated with cyhalothrin co-treated with cypermethrin co-treated with decamethrin co-treated with fenvalerate] results in decreased expression of TET1 mRNA (PMID 33051911)
- [cypermethrin co-treated with decamethrin co-treated with fenvalerate co-treated with cyhalothrin co-treated with Allethrins] affects the expression of TET1 mRNA (PMID 34896426)
- [cypermethrin co-treated with decamethrin co-treated with fenvalerate co-treated with cyhalothrin co-treated with Allethrins] results in increased expression of TET1 mRNA (PMID 33396045)
- [cypermethrin co-treated with decamethrin co-treated with fenvalerate co-treated with cyhalothrin co-treated with Allethrins] results in decreased expression of TEX14 protein (PMID 34896426)
- [Allethrins co-treated with cyhalothrin co-treated with cypermethrin co-treated with decamethrin co-treated with fenvalerate] results in decreased expression of TGFB1 mRNA (PMID 33051911)
- [cypermethrin co-treated with decamethrin co-treated with fenvalerate co-treated with cyhalothrin co-treated with Allethrins] affects the expression of TGFB1 mRNA (PMID 34896426)
- [cypermethrin co-treated with decamethrin co-treated with fenvalerate co-treated with cyhalothrin co-treated with Allethrins] results in decreased expression of TGFB1 protein (PMID 34896426)
- [cypermethrin co-treated with decamethrin co-treated with fenvalerate co-treated with cyhalothrin co-treated with Allethrins] results in increased expression of TGFB1 mRNA (PMID 33396045)
- [fenvalerate co-treated with Allethrins co-treated with cypermethrin co-treated with decamethrin co-treated with cyhalothrin] results in decreased expression of TGFB2 mRNA (PMID 36053783)
- [cypermethrin co-treated with decamethrin co-treated with fenvalerate co-treated with cyhalothrin co-treated with Allethrins] results in decreased expression of TGM1 protein (PMID 34896426)
- [cypermethrin co-treated with decamethrin co-treated with fenvalerate co-treated with cyhalothrin co-treated with Allethrins] results in increased expression of TGOLN2 protein (PMID 34896426)
- [Allethrins co-treated with cyhalothrin co-treated with cypermethrin co-treated with decamethrin co-treated with fenvalerate] results in decreased expression of THY1 mRNA (PMID 33051911)
- [cypermethrin co-treated with decamethrin co-treated with fenvalerate co-treated with cyhalothrin co-treated with Allethrins] results in decreased expression of THY1 mRNA (PMID 33396045)
- [cypermethrin co-treated with decamethrin co-treated with fenvalerate co-treated with cyhalothrin co-treated with Allethrins] results in decreased expression of TIGD5 protein (PMID 34896426)
- [Allethrins co-treated with cyhalothrin co-treated with cypermethrin co-treated with decamethrin co-treated with fenvalerate] results in decreased expression of TNP1 mRNA (PMID 33051911)
- [cypermethrin co-treated with decamethrin co-treated with fenvalerate co-treated with cyhalothrin co-treated with Allethrins] results in decreased expression of TNP1 mRNA (PMID 33396045)
- [Allethrins co-treated with cyhalothrin co-treated with cypermethrin co-treated with decamethrin co-treated with fenvalerate] affects the expression of TNP2 mRNA (PMID 33051911)
- [cypermethrin co-treated with decamethrin co-treated with fenvalerate co-treated with cyhalothrin co-treated with Allethrins] affects the expression of TNP2 mRNA (PMID 34896426)
- [cypermethrin co-treated with decamethrin co-treated with fenvalerate co-treated with cyhalothrin co-treated with Allethrins] results in decreased expression of TNP2 mRNA (PMID 33396045)
